Organism: Helicobacter hepaticus ATCC 51449
Source: CollecTF

Repressed targets (1):
- HH0407: site TTTAATTATTGTTATAAA at NC_004917.1:391821-391838, DNAse footprinting, EMSA, Primer Extension assay, PMID 17101656

Regulon: Fur regulon
Regulator gene: Q7VHS0
